Text mining of the figure suggests these Homo sapiens genes: ATF6, ATF4, TNF, FAS, TRADD, FADD, BCL2, BID, BAX

Caption: Mechanisms of three apoptotic pathways: the mitochondrial pathway, the (endoplasmic reticulum) ER pathway, and the (death receptor) DR pathway. Mitochondrial pathway: apoptotic signals activate BCL2 family members, and activated BAX/BAK undergoes oligomerization, forming BAX/BAK pores in the mitochondrial membrane, releasing CYCS, and then forming apoptosomes, which activate caspase 9 and induce apoptosis. Mitochondrial Ca+ overload and mitochondrial permeability transition pore (MPTP) opening further amplify this signal. ER pathway: ER stress from cellular stressors activates sensors (activating transcription factor 6 (ATF6), inositol-requiring enzyme (1αIRE1α), and protein kinase RNA-like ER kinase (PERK)), leading to C/EBP-homologous protein (CHOP) activation, mitochondrial dysfunction, and apoptosis. CHOP mediates ER-mitochondrial crosstalk by suppressing BCL2 and activating BIM, thereby forming a positive feedback loop that amplifies BAX/BAK oligomerization. ER stress also causes calcium release, contributing to mitochondrial calcium overload and apoptosis. DR pathway: Activation of death receptors (Fas, TNF-related apoptosis-inducing ligand (TRAIL) receptors, DR4/5) by their ligands (FasL, TRAIL, TNF) results in the formation of the death-inducing signaling complex (DISC), which activates caspase 8 and triggers apoptosis via direct cleavage of downstream executioner caspases. BH3-interacting domain death agonist (BID) cleavage amplifies this pathway by activating BAX/BAK and the mitochondrial pathway
Paper: MicroRNAs regulating apoptosis and delivery strategies for treating intervertebral disc degeneration. Yuwei Chen, et al. Front Cell Dev Biol. 2025;13(NA). PMC12602545, F1
Pathway figure: Three apoptotic pathways: the mitochondrial pathway, the (endoplasmic reticulum) ER pathway, and the (death receptor) DR pathway
